ZSCAN31: pathway-derived functional interactions
Reactome functional interaction network. Organism: Homo sapiens.

ZSCAN31 is acted on by [expression control] CTCF, GATA1, GATA2, JUN, PRDM1, RAD21, TAL1.